MNXR168214: 23S rRNA (guanine(2445)-N(2))-methyltransferase

Reaction: guanosine(2445) in 23S rRNA (MNXM1089976) + S-adenosyl-L-methionine (MNXM1363767) = N(2)-methylguanosine(2445) in 23S rRNA (MNXM1089977) + S-adenosyl-L-homocysteine (MNXM1102167)
Not balanced or not checked.
Compounds:
- guanosine(2445) in 23S rRNA (MNXM1089976; rheaG:10215)
- S-adenosyl-L-methionine (MNXM1363767; chebi:59789), C15H23N6O5S, charge 1, SMILES C[S+](CC[C@H]([NH3+])C(=O)[O-])C[C@H]1O[C@@H](N2C=NC3=C2N=CN=C3N)[C@H](O)[C@@H]1O
- N(2)-methylguanosine(2445) in 23S rRNA (MNXM1089977; rheaG:10216)
- S-adenosyl-L-homocysteine (MNXM1102167; chebi:57856), C14H20N6O5S, charge 0, SMILES NC1=NC=NC2=C1N=CN2[C@@H]1O[C@H](CSCC[C@H]([NH3+])C(=O)[O-])[C@@H](O)[C@H]1O
EC numbers: 2.1.1.173 (23S rRNA (guanine(2445)-N(2))-methyltransferase)

The same reaction in each source database:
- Rhea 42740: guanosine(2445) in 23S rRNA + S-adenosyl-L-methionine = N(2)-methylguanosine(2445) in 23S rRNA + S-adenosyl-L-homocysteine + H(+)
